Pathway figure: Exosomes: Small Vesicles with Important Roles in the Development, Metastasis and Treatment of Breast Cancer
Paper: Exosomes: Small Vesicles with Important Roles in the Development, Metastasis and Treatment of Breast Cancer. Ling’ao Meng, et al. Membranes (Basel). 2022 Aug;12(8):775. PMC9414313, F2
Text mining of the figure suggests these Homo sapiens genes: EZH2, STAT3, NOTCH1, CTNNB1, DKK3, NUMB

Caption: After activation of EZH2/STAT3 pathway, miR-378a-3p and miR-378d expression is increased in breast cancer cells treated with chemotherapy, which is released through exosome binding and endocytosis by surviving BC cells, resulting in chemoresistance.
